Operon: ybfE
Organism: Escherichia coli K-12 MG1655
Source: RegulonDB 14.5
Location: 711605-711898, reverse strand
Promoter sequences: the transcription start is the capital letter

Genes in order:
1. ybfE (b0685): ribbon-helix-helix domain-containing protein YbfE

Transcription units:
- ybfE, from promoter ybfEp (sigma32), start -41 from ybfE, sequence gcgcgtgggcgttggcgtgactcatcgcgctgatgtattatggcgcgctatccatccgggCagaggcctggctgattgttt; repressed by LexA. Strong evidence, PMID 10760155.
